MNXR200446: neolactotriaosylceramide beta-1,4-galactosyltransferase

Reaction: UDP + beta-D-Gal-(1->3)-beta-D-GlcNAc-(1->3)-[beta-D-Gal-(1->4)-beta-D-GlcNAc-(1->6)]-beta-D-Gal-(1->4)-D-Glc + H(+) = UDP-alpha-D-galactose + beta-D-Gal-(1->3)-beta-D-GlcNAc-(1->3)-[beta-D-GlcNAc-(1->6)-]beta-D-Gal-(1->4)-D-Glc
Mass and charge balanced.
Compounds:
- UDP (MNXM1102128; chebi:58223), C9H11N2O12P2, charge -3, SMILES O=C1C=CN([C@@H]2O[C@H](COP(=O)([O-])OP(=O)([O-])[O-])[C@@H](O)[C@H]2O)C(=O)N1
- beta-D-Gal-(1->3)-beta-D-GlcNAc-(1->3)-[beta-D-Gal-(1->4)-beta-D-GlcNAc-(1->6)]-beta-D-Gal-(1->4)-D-Glc (MNXM1371730; chebi:60171), C40H68N2O31, charge 0, SMILES CC(=O)N[C@H]1[C@H](OC[C@H]2O[C@@H](O[C@H]3[C@H](O)[C@@H](O)C(O)O[C@@H]3CO)[C@H](O)[C@@H](O[C@@H]3O[C@H](CO)[C@@H](O)[C@H](O[C@@H]4O[C@H](CO)[C@H](O)[C@H](O)[C@H]4O)[C@H]3NC(C)=O)[C@H]2O)O[C@H](CO)[C@@H](O[C@@H]2O[C@H](CO)[C@H](O)[C@H](O)[C@H]2O)[C@@H]1O
- H(+) (MNXM1; mnx:PROTON), H, charge 1, SMILES [H+]
- UDP-alpha-D-galactose (MNXM1104754; chebi:66914), C15H22N2O17P2, charge -2, SMILES O=C1C=CN([C@@H]2O[C@H](COP(=O)([O-])OP(=O)([O-])O[C@H]3O[C@H](CO)[C@H](O)[C@H](O)[C@H]3O)[C@@H](O)[C@H]2O)C(=O)N1
- beta-D-Gal-(1->3)-beta-D-GlcNAc-(1->3)-[beta-D-GlcNAc-(1->6)-]beta-D-Gal-(1->4)-D-Glc (MNXM1560086; metacycM:CPD-26510), C34H58N2O26, charge 0, SMILES CC(=O)N[C@H]1[C@H](OC[C@H]2O[C@@H](O[C@H]3[C@H](O)[C@@H](O)C(O)O[C@@H]3CO)[C@H](O)[C@@H](O[C@@H]3O[C@H](CO)[C@@H](O)[C@H](O[C@@H]4O[C@H](CO)[C@H](O)[C@H](O)[C@H]4O)[C@H]3NC(C)=O)[C@H]2O)O[C@H](CO)[C@@H](O)[C@@H]1O
EC numbers: 2.4.1.275 (neolactotriaosylceramide beta-1,4-galactosyltransferase)

The same reaction in each source database:
- MetaCyc RXN-23982: UDP-alpha-D-galactose + beta-D-Gal-(1->3)-beta-D-GlcNAc-(1->3)-[beta-D-GlcNAc-(1->6)-]beta-D-Gal-(1->4)-D-Glc => lacto-N-hexaose + UDP + H+
